Organism: Staphylococcus capitis SK14
Source: RegPrecise 3
Regulator type: RNA regulatory element
Size: 2 genes in 1 operons
Method: comparative genomics reconstruction; positions are relative to the first gene's start codon

Regulated operons:
- cysE-cysS. Element: AATGAATCAAAGGAT... at -306 (score 86.6). Genes: cysE (STACA0001_0506): Serine acetyltransferase (EC 2.3.1.30); cysS (STACA0001_0505): Cysteinyl-tRNA synthetase (EC 6.1.1.16).

Regulon: T-box(Cys) regulon
Biological process: Amino acid metabolism
Effector: Cys-tRNA
Regulator family: RF00230
Regulog: T-box(Cys) - Staphylococcaceae
